FOXE1 (Homo sapiens): relations recorded in Comparative Toxicogenomics Database
This database curates links between chemicals and genes. Its gene-to-gene pairs are inferred by rule, often only because both genes are linked to the same chemical, so the cited papers may not show a direct effect.

FOXE1 has its expression controlled by TGFB1 [PMID 30165855].
FOXE1 is affected by 17beta-estradiol [PMID 30165855]; Lactic Acid [PMID 30851411]; Resveratrol [PMID 23594881]; S-(1,2-dichlorovinyl)-L-cysteine [PMID 35811015]; Vitamin E [PMID 19244175]; atrazine [PMID 22378314]; benzo[a]pyrene [PMID 27901495]; benzo[a]pyrene diol epoxide I [PMID 19150397]; bisphenol A [PMID 25181051, 29275510]; formaldehyde [PMID 20655997]; lipopolysaccharide [PMID 35811015].